One subsystem of iJN746, a genome-scale metabolic model of Pseudomonas putida KT2440: 9 reactions and 45 genes.

1. ATP synthase (four protons for one ATP) (periplasm), EC 3.6.3.14
   ADP [cytosol] + 4 H+ [periplasm] + Phosphate [cytosol] <=> ATP [cytosol] + H2O [cytosol] + 3 H+ [cytosol]
   Genes: atpE and atpA and atpD and atpB and atpF and atpC and atpH and atpG

2. Cytochrome oxidase bd (ubiquinol-8: 2 protons) (periplasm)
   2 H+ [cytosol] + 0.5 O2 [cytosol] + Ubiquinol-8 [cytosol] => H2O [cytosol] + 2 H+ [periplasm] + Ubiquinone-8 [cytosol]
   Genes: cioA and cioB

3. Cytochrome oxidase bo3 (ubiquinol-8: 4 protons) (periplasm)
   4 H+ [cytosol] + 0.5 O2 [cytosol] + Ubiquinol-8 [cytosol] => H2O [cytosol] + 4 H+ [periplasm] + Ubiquinone-8 [cytosol]
   Genes: cyoC and cyoD and cyoA and cyoB

4. NADH dehydrogenase (ubiquinone-8 & 3 protons) (periplasm), EC 1.6.5.3
   4 H+ [cytosol] + Nicotinamide adenine dinucleotide - reduced [cytosol] + Ubiquinone-8 [cytosol] => 3 H+ [periplasm] + Nicotinamide adenine dinucleotide [cytosol] + Ubiquinol-8 [cytosol]
   Genes: nuoN and nuoB and nuoI and nuoE and nuoF and nuoM and nuoA and nouK and nuoH and nuoCD and nuoJ and nuoG and nuoL

5. NADH dehydrogenase (ubiquinone-8 )
   H+ + Nicotinamide adenine dinucleotide - reduced + Ubiquinone-8 => Nicotinamide adenine dinucleotide + Ubiquinol-8  (cytosol)
   Genes: ndh

6. Inorganic diphosphatase, EC 3.6.1.1
   H2O + Diphosphate => H+ + 2 Phosphate  (cytosol)
   Genes: ppa

7. Polyphosphate kinase
   ATP + Diphosphate <=> ADP + Inorganic triphosphate  (cytosol)
   Genes: ppk

8. CYO1b
   2 Ferrocytochrome c + 0.5 O2 => 2 Ferricytochrome c + H2O  (cytosol)
   Genes: (ccoN-2 and ccoQ-2 and ccoO-2 and ccoP-2) or (PP_0105 and PP_0106 and PP_0104 and PP_0103) or (ccoQ-1 and ccoP-1 and ccoN-1 and ccoO-1)

9. Ubiquinol   cytochrome c reductase
   2 Ferricytochrome c [cytosol] + 2 H+ [cytosol] + Ubiquinol-8 [cytosol] => 2 Ferrocytochrome c [cytosol] + 2 H+ [periplasm] + Ubiquinone-8 [cytosol]
   Genes: petA and petC and petB

Subsystem: Oxidative Phosphorylation